Candidate Homo sapiens genes, from OCR of the figure and alias matching: C3, GSK3B, TLR4, AQP4, CS, TNF, APOE
Candidate Mus musculus genes, from OCR of the figure and alias matching: C3, Tlr4, fc, Aqp4, Cs, Tnf, Apoe

Caption: Potential mechanisms of sleep disturbance in postoperative neurocognitive disorders. (A) Signaling pathways associated with sleep deprivation-induced POCD, including neuroinflammation, oxidative stress, elevated biomarkers of aging, disturbed circadian rhythm, and decreased neurotrophic factors. (B) Sleep deprivation leads to several cellular pathological mechanisms in the hippocampus. Complements C3 and C5 in the hippocampus are elevated as a result of sleep deprivation, which activates microglia. Activated microglia further release IL-1β, TNF-α, and IL-6 to exaggerate neuroinflammation. Moreover, sleep deprivation activates neurotoxic astrocytes (A1-specific astrocytes) and weakens astrocytic phagocytosis and their function of synaptic pruning. Activated microglia and astrocytes promote neuronal loss. Sleep deprivation causes decreased spine density of neurons and impaired synaptic plasticity, and decreased BDNF after sleep deprivation also restrains hippocampal adult neurogenesis. All of these cellular pathological changes induced by sleep deprivation accelerate the development of POCD. (C) Structure changes. The blood-brain barrier is damaged by sleep deprivation through decreased tight junctions. Atrophy of the hippocampus and medial prefrontal cortex, as well as decreased hippocampal-prefrontal cortex functional connectivity, may indicate a higher risk of POCD. (D) Dysfunction of the glial-lymphatic pathway. Sleep deprivation causes decreased exchange of the cerebrospinal fluid (CSF) to the interstitial fluid (ISF), which promotes Aβ accumulation. Apolipoprotein E (APOE) in the CSF is reduced after sleep deprivation, resulting in depressed elimination of Aβ. Moreover, advanced age and accumulated Aβ lead to mislocalization of aquaporin 4 (AQP4) expressed in the endfeet of astrocytes, thereby forming a vicious circle to accelerate the development of POCD.
Paper: The Role of Perioperative Sleep Disturbance in Postoperative Neurocognitive Disorders. Xuan Wang, et al. Nat Sci Sleep. 2021;13:1395-1410. PMC8354730, F2
Pathway figure: Perioperative Sleep Disturbance in Postoperative Neurocognitive Disorders
